Ortholog: glycerol-3-phosphate O-acyltransferase / dihydroxyacetone phosphate acyltransferase
KEGG ortholog K13507
Symbol: GAT
EC: 2.3.1.15, 2.3.1.42

[Reactions catalysed]
sn-Glycerol 3-phosphate + Acyl-CoA <=> 1-Acyl-sn-glycerol 3-phosphate + CoA (R00851)
Acyl-[acyl-carrier protein] + sn-Glycerol 3-phosphate <=> 1-Acyl-sn-glycerol 3-phosphate + Acyl-carrier protein (R09380)

[Pathways]
Glycerolipid metabolism (map00561)
Glycerophospholipid metabolism (map00564)
Metabolic pathways (map01100)
Biosynthesis of secondary metabolites (map01110)

[Modules]
Triacylglycerol biosynthesis (M00089)

[Functional classification]
KEGG Orthology (KO) > Brite Hierarchies > Protein families: metabolism > Lipid biosynthesis proteins
Enzymes > 2. Transferases > 2.3  Acyltransferases > 2.3.1  Transferring groups other than aminoacyl groups > 2.3.1.15  glycerol-3-phosphate 1-O-acyltransferase
Enzymes > 2. Transferases > 2.3  Acyltransferases > 2.3.1  Transferring groups other than aminoacyl groups > 2.3.1.42  glycerone-phosphate O-acyltransferase
Lipid biosynthesis proteins > Phospholipid acyltransferase > GPAT

[Genes in model organisms]
Saccharomyces cerevisiae (budding yeast): SCT1, GPT2
Schizosaccharomyces pombe (fission yeast): sct1

[Cross-references]
GO: 0004366 0016287

[References]
Zheng Z and Zou J. The initial step of the glycerolipid pathway: identification of glycerol 3-phosphate/dihydroxyacetone phosphate dual substrate acyltransferases in Saccharomyces cerevisiae. J Biol Chem 276:41710-6 (2001) doi:10.1074/jbc.M104749200
